EC 4.4.1.1: cystathionine gamma-lyase (BRENDA) (part 6 of 9)
Reaction: 2-aminobut-2-enoate = 2-iminobutanoate

Specific activity:
- 0.0647 µmol/min/mg; Lactococcus lactis [Bruinenberg 1997]
- 0.49 µmol/min/mg (cell-free extract of promastigotes, pH 8.0, 37°C); Leishmania mexicana, Leishmania major [Giordana 2014]
- 10 µmol/min/mg; Rattus norvegicus [Braunstein 1984]
- 11.5 µmol/min/mg (substrate cystathionine); Lactococcus lactis [Dobric 2000]
- 13.8 µmol/min/mg (pH 8.0, 37°C); Aspergillus fumigatus [El-Sayed 2015a]
- 2.6 µmol/min/mg; Streptomyces phaeochromogenes [Nagasawa 1987, Nagasawa 1984]
- 24 µmol/min/mg (purified liver enzyme, pH 7.4, 37°C); Rattus norvegicus [Bridges 2012]
- 48.71 µmol/min/mg (protein bound to polyethylene glycol, pH not specified in the publication, temperature not specified in the publication); Aspergillus carneus [El-Sayed 2015b]
- 59.71 µmol/min/mg (native enzyme, pH not specified in the publication, temperature not specified in the publication); Aspergillus carneus [El-Sayed 2015b]

Function:
- the Leishmania major enzyme is able to rescue the wild-type phenotype of a Saccharomyces cerevisiae enzyme-null mutant; Leishmania major [Giordana 2014]
- malfunction (both hyperglycemia and hyperketonemia mediate a reduction in enzyme expression and activity, which can contribute to the impaired H2S signaling associated with diabetes. Livers from streptozotocin-treated type I diabetic rats have lower levels of enzyme protein expression, enzyme activity, reduced tissue H2S formation, and increased reactive oxygen species production compared with those of controls); Rattus norvegicus [Manna 2014]
- malfunction (both hyperglycemia and hyperketonemia mediate a reduction in enzyme expression and activity, which can contribute to the impaired H2S signaling associated with diabetes. Treatment with 0.025-0.035 mM H2O2, 4-8 mM acetoacetate and high D-glucose of 25 mM causes a significant decrease in enzyme protein expression, enzyme activity, and H2S levels, and an increase in intracellular reactive oxygen species production compared with those in normal controls); Homo sapiens [Manna 2014]
- malfunction (inhibiting the enzyme activity with propargylglycine or silencing CSE expression using an siRNA approach results in a greater reduction in cell viability under exposure to the oxidizing agent hydrogen peroxide. Cellular oxidative stress also increases significantly upon propargylglycine inhibition or enzyme knockdown. Increased sensitivity towards H2O2-induced cytotoxicity in CSE-siRNAtransfected cells is associated with a decreased glutathione concentration (GSH) and glutathione ratio (GSH/GSSG). Incubation of cells with exogenous H2S increases the GSH concentration and GSH/GSSG ratio); Homo sapiens [Lee 2014]
- malfunction (severe loss of cystathionine gamma-lyase activity is accompanied by adverse clinical effects); Homo sapiens [Kraus 2009]
- metabolism (CSE is a key enzyme in the pathway of cystathionine metabolism to produce endogenous H2S); Rattus norvegicus [Li 2009]
- metabolism (cystathionine gamma-lyase catalyzes the hydrolysis of L-cystathionine in the second step of the reverse transsulfuration pathway, which converts L-homocysteine to L-Cys); Saccharomyces cerevisiae [Hopwood 2014]
- metabolism (the enzyme is closely related to psilocybin synthesis); Gymnopilus dilepis [Yao 2022]
- metabolism (the enzyme is involved in H2S biosynthesis); Escherichia coli [Asimakopoulou 2013]
- metabolism (the two cysteine desulfhydrases, L-cysteine desulfhydrase and D-cysteine desulfhydrase, are mainly responsible for the degradation of cysteine in order to generate H2S, they show similar expression patterns in tissues); Arabidopsis thaliana [Jin 2011]
- physiological function (CSE activity may contribute to butyrate-stimulated H2S production in WiDr cells); Homo sapiens [Cao 2010]
- physiological function (CSEgamma expression is upregulated by pan-histone deacetylase inhibitors and by class II-specific HDAC inhibitors, but not by other class-specific inhibitors. The histone deacetylase 6 selective inhibitor tubacin and histone deacetylase 6-specific siRNA increase CSEgamma expression and block oxidized LDL-mediated reductions in endothelial CSEgamma expression and CSEgamma promoter activity); Homo sapiens [Leucker 2017]
- physiological function (DES1 from Arabidopsis is an L-Cys desulfhydrase involved in maintaining Cys homeostasis, mainly at late developmental stages or under environmental perturbations); Arabidopsis thaliana [Alvarez 2009]
- physiological function (L-cysteine desulfhydrase is the enzyme mainly responsible for the degradation of cysteine in order to generate H2S, D-cysteine desulfhydrase, EC 4.4.1.15, is also involved. Gene expression regulation relationship to drought tolerance in Arabidopsis thaliana, protective effect of H2S against drought, and H2S induces stomatal closure, overview); Arabidopsis thaliana [Jin 2011]
- physiological function (Mice with a targeted deletion of the CSE gene fed a cysteine-limited diet exhibit growth retardation, decreased levels of cysteine, glutathione, and H2S, and increased plasma homocysteine level. Histological examinations of liver do not reveal any abnormality and plasma levels of aspartate aminotransferase, alanine aminotransferase, and albumin are normal in these animals. No CSE-KO mice survive after 12 weeks of feeding with the cysteine-limited diet. Supplementation of H2S to the CSE-KO mice fails to reverse the aforementioned abnormalities. Supplementation of cysteine in the drinking water of the CSE-KO mice significantly increases plasma cysteine and glutathione levels. This eventually leads to an increase in body weight and rescues the animals from death); Mus musculus [Mani 2011]
- physiological function (aortas from atherogenic apolipoprotein E knockout mice fed a high-fat diet show reduced CSEgamma mRNA expression and protein abundance); Mus musculus [Leucker 2017]
- physiological function (cystathionine gamma-lyase is an important enzyme responsible for endogenous H2S production in mammalian systems. Modulation of enzyme catalytic activity alters its antioxidative activity. Role of CSE in contributing to cellular antioxidative mechanisms in cell lines of peripheral tissue origin. Knockdown of CSE does not result in significant spontaneous cell death, indicating that CSE is not vital for cell survival in the cell lines studied); Homo sapiens [Lee 2014]
- physiological function (deficiency of cystathionine beta synthase upregulates cardiac cystathionine gamma lyase, plausibly by inducing specificity protein SP1); Mus musculus [Nandi 2017]
- physiological function (human myometrium smooth muscle cells express cystathionine beta-synthase and cystathionine gamma-lyase. Endogenous H2S generated by cystathionine beta-synthase and cystathionine gamma-lyase locally modulates the contractility of pregnant myometrium); Homo sapiens [You 2011]

Expression:
- CSE activity and protein levels in the colonic tissue do not notably change in the mice with colitis; Mus musculus [Taniguchi 2009]
- cys-16+ transcript levels in a activator/regulator CYS3-defective DELTAcys-3 regulatory mutant are present at a low level under either derepressing or repressing conditions; Neurospora crassa [Reveal 2012]
- presence of homocysteine upregulates cystathionine gamma lyase but downregulates cystathionine beta synthase whereas H2S-donor Na2S/GYY4137 downregulates cystathionine gamma lyase but upregulates cystathionine beta. The Na2S-treatment downregulates specificity protein-1, an inducer for cystathionine gamma lyase, and upregulates microRNA miR-133a that targets specificity protein-1, and inhibits cardiomyocytes hypertrophy. In the homocysteine-treated cardiomyocytes, cystathionine beta synthase and miR-133a are downregulated and hypertrophy is induced; Mus musculus [Nandi 2017]
- down-regulated (CSE expression is significantly downregulated in patients with chronic kidney disease); Homo sapiens [Perna 2009]
- down-regulated (CSE expression s lower, by 15.8%, 19.5% and 23.2%, following 24 h treatment with 0.1, 1 and 10 ng/ml transforming growth factor-beta1); Homo sapiens [Fang 2009]
- down-regulated (aortas from atherogenic apolipoprotein E knockout mice fed a high-fat diet show reduced CSEgamma mRNA expression and protein abundance); Mus musculus [Leucker 2017]
- down-regulated (cobalt-60 gamma radiation at doses of 14 Gy and 25 Gy decrease the cystathionine-gamma-lyase activity by 15.1% and 20.5%, respectively, and cystathionine-gamma-lyase mRNA expression by 29.3% and 38.2%, respectively); Rattus norvegicus [Zhong 2009]
- down-regulated (dexamethasone (0.001 mM) causes an about 85% decrease in CSE mRNA and 95% decrease in CSE protein levels, 1 mM NG-nitro-L-arginine methyl ester decreases lipopolysaccharide-induced CSE expression in macrophages); Mus musculus [Zhu 2010]
- down-regulated (enzyme expression levels are present only at a low level under sulfur sufficient (repressing) conditions); Neurospora crassa [Reveal 2012]
- down-regulated (human aortic endothelial cells exposed to oxidized LDL show reduced CSEgamma mRNA expression and protein abundance); Homo sapiens [Leucker 2017]
- down-regulated (livers from streptozotocin-treated type I diabetic rats have lower levels of enzyme protein expression, enzyme activity, reduced tissue H2S formation, and increased reactive oxygen species production compared with those of controls); Rattus norvegicus [Manna 2014]
- down-regulated (the enzyme expression levels gradually increases in an age-dependent manner); Arabidopsis thaliana [Jin 2011]
- down-regulated (the expression level and activity of cystathionine gamma-lyase is significantly decreased by methylglyoxal treatment (0.01-0.05 mM)); Rattus norvegicus [Chang 2010]
- up-regulated (0.001 mg/ml lipopolysaccharide stimulates the CSE mRNA and protein levels 2.5fold, L-arginine (0.1-1 mM) dose-dependently enhances CSE mRNA and protein expression in lipopolysaccharide-treated primary macrophages); Mus musculus [Zhu 2010]
- up-regulated (CSE mRNA and protein expression are upregulated by S-propargyl-cysteine); Rattus norvegicus [Wang 2009]
- up-regulated (CSEgamma expression is upregulated by pan-histone deacetylase inhibitors and by class II-specific HDAC inhibitors, but not by other class-specific inhibitors. The histone deacetylase 6 selective inhibitor tubacin and histone deacetylase 6-specific siRNA increase CSEgamma expression and block oxidized LDL-mediated reductions in endothelial CSEgamma expression and CSEgamma promoter activity); Homo sapiens [Leucker 2017]
- up-regulated (H2S fumigation stimulates the expression of drought associated genes. The enzyme is strongly induced by drought stress, with a maximum accumulation after 6 h, overview); Arabidopsis thaliana [Jin 2011]
- up-regulated (butyrate significantly increases CSE protein expression); Homo sapiens [Cao 2010]
- up-regulated (butyrate upregulates CSE expression); Homo sapiens [Cao 2010]
- up-regulated (either the activity or protein expression of pancreatic CSE increase after the development of caerulein-induced pancreatitis in mice); Mus musculus [Nishimura 2009]
- up-regulated (enzyme expression levels increase under sulfur limiting (derepressing) conditions); Neurospora crassa [Reveal 2012]
- up-regulated (glutathione depletion causes a JNK and p38MAPK-mediated increase in expression of cystathionine-gamma-lyase. Expression of cystathionine-gamma-lyase is 1.5fold increased following incubation of the cells with diethylmaleate for 3 h. Co-incubation of C6 cells with diethylmaleate and the JNK-inhibitor, SP600125, abolishes the increase in expression of cystathionine-gamma-lyase that is observed in the presence of diethylmaleate alone); Homo sapiens [Kandil 2010]
- up-regulated (higher rate of H2S production corresponds to an up-regulation of CSE expression in liver and kidney); Mus musculus [Mancardi 2009]
- up-regulated (mice that undergo 30 min of renal ischaemia and 24 h of reperfusion exhibit a significant increase in the expression of cystathionine gamma-lyase protein in the kidney); Mus musculus [Tripatara 2009]
- up-regulated (serum deprivation induces smooth muscle cell differentiation marker gene expressions and increases CSE expression and H2S production. The region between -226 to +140 base pair contains the core promoter for the CSE gene); Homo sapiens [Yang 2011]
- up-regulated (the expression of CSE is increased by NaHS); Mus musculus [Tyagi 2010]
- up-regulated (the level of CSE mRNA expression in liver are increased by hepatic ischemia-reperfusion); Rattus norvegicus [Kang 2009]

Localisation:
- content of cysteine desulfhydrase depending on the growth phase of cells; Rhodopseudomonas palustris [Bai 2008b]
- cell wall; Rhodopseudomonas palustris [Bai 2008b]
- cytoplasm; Cereibacter sphaeroides, Rhodopseudomonas palustris [Bai 2008a, Bai 2008b]
- cytosol; Mus musculus, Leishmania mexicana, Leishmania major [Diwakar 2007, Mancardi 2009, Giordana 2014]
- extracellular; Rhodopseudomonas palustris [Bai 2008b]
- membrane; Cereibacter sphaeroides, Rhodopseudomonas palustris [Bai 2008a, Bai 2008b]
- mitochondrion; Oncorhynchus mykiss [Olson 2008]

Source tissue:
- immunohistochemic analysis; Cerebratulus marginatus [Chernyshev 2014]
- no expression in white muscle; Oncorhynchus mykiss [Perry 2009]
- the enzyme expression levels gradually increases in an age-dependent manner, expression profiling, overview; Arabidopsis thaliana [Jin 2011]
- A-549 cell; Homo sapiens [Fang 2009]
- adipocyte; Rattus norvegicus [Feng 2009]
- airway smooth muscle cell (mainly expressed in airway and vascular smooth muscle cells in rat lung tissue); Rattus norvegicus [Chen 2009]
- aorta; Rattus norvegicus, Mus musculus [Siebert 2008, Bucci 2008, Yang 2008, Mancardi 2009, Leucker 2017]
- aorta smooth muscle cell line (cultured human aorta smooth muscle cell); Homo sapiens [Yang 2011]
- aortic endothelial cell; Homo sapiens [Leucker 2017]
- arterial endothelium; Mus musculus [Gadalla 2010]
- artery; Oncorhynchus mykiss, Rattus norvegicus, Homo sapiens [Olson 2008, Wang 2008, Webb 2008]
- artery (tail); Mus musculus [Mancardi 2009]
- astrocyte; Homo sapiens [Lee 2009b]
- beta cell; Mus musculus, Rattus norvegicus [Kaneko 2009, Wu 2009]
- blood; Homo sapiens [Perna 2009]
- blood plasma; Oncorhynchus mykiss [Perry 2009]
- blood vessel (predominantly localized to the endothelial layer of blood vessels); Mus musculus [Yang 2008]
- blood vessel (with a decreasing activity in tail artery, aorta and mesenteric arteries); Mus musculus [Mancardi 2009]
- body wall (enzyme expression in numerous oval or polygonal cells); Cerebratulus marginatus [Chernyshev 2014]
- brain; Rattus norvegicus, Oncorhynchus mykiss, Mus musculus, Homo sapiens [Chen 2007, Olson 2008, Perry 2009, Linden 2008, Martin 2010, Lee 2009b, Tyagi 2010, Kandil 2010]
- brain (acitvity only 1% of activity in liver); Mus musculus [Diwakar 2007]
- brain (activity in human brain is 100fold higher than that observed in mouse brain); Homo sapiens [Diwakar 2007]
- brain (enzyme activity remains low during all stages of development); Rattus norvegicus [Heinonen 1973]
- brain (in the brain, where CSE levels are low, localizations are predominantly in white matter); Mus musculus [Gadalla 2010]
- brain (mainly in the ventral ganglia); Cerebratulus marginatus [Chernyshev 2014]
- branchial tissue; Oncorhynchus mykiss [Olson 2008]
- C6 glioma cell; Rattus norvegicus [Kandil 2010]
- cardiomyocyte; Rattus norvegicus [Wang 2009]
- cardiomyocyte cell line; Mus musculus [Nandi 2017]
- carotid sinus nerve; Mus musculus [Li 2010]
- cauline leaf (high expression); Arabidopsis thaliana [Jin 2011]
- cell culture (whole cells, cell lysate of a culture broth, cell wall of a subcellular fraction); Cereibacter sphaeroides [Bai 2008a]
- cerebellum; Ambystoma tigrinum [Pong 2007]
- cerebral organ (high expression in cerebral organs and in the epithelium of the lateral cephalic slits through which these organs open to the outside, highest in the cerebral organs in the cells lining the inner channel and also in the rear cluster of neuro-glandular cells); Cerebratulus marginatus [Chernyshev 2014]
- chemoreceptor cell (of the canals of the cerebral organs, enzyme expression); Cerebratulus marginatus [Chernyshev 2014]
- chromaffin cell; Oncorhynchus mykiss [Perry 2009]
- ciliary body; Sus scrofa [Kulkarni 2009]
- clitoral smooth muscle; Oryctolagus cuniculus [Srilatha 2009]
- colon; Homo sapiens, Mus musculus, Rattus norvegicus [Cao 2010, Martin 2010, Taniguchi 2009]
- colon muscle; Mus musculus [Linden 2008]
- colonic cancer cell; Homo sapiens [Cao 2010]
- common penile artery (CSE is localized in the muscular trabeculae and the smooth-muscle component of the penile artery); Homo sapiens [d’Emmanuele di Villa Bianca 2009]
- culture medium (culture broth); Cereibacter sphaeroides [Bai 2008a]
- duodenum; Mus musculus, Rattus norvegicus [Martin 2010]
- endothelial cell; Mus musculus [Yang 2008]
- epidermis (only in the anterior- and the postero-lateral areas of the body); Cerebratulus marginatus [Chernyshev 2014]
- exocrine gland; Mus musculus [Kaneko 2009]
- eye; Sus scrofa [Monjok 2008]
- feces; Mus musculus, Rattus norvegicus [Taniguchi 2009]
- fetal membrane (order of hydrogen sulfide production rates for different tissues are: liver (777 nM/min/g), followed by uterus (168 nM/min/g), fetal membranes (22.3 nM/min/g), placenta (11.1 nM/min/g), compared to human placenta (200 nM/min/g)); Rattus norvegicus [Patel 2009]
- flower; Arabidopsis thaliana [Jin 2011]
- gastrointestinal tract; Mus musculus, Rattus norvegicus [Martin 2010]
- gill; Oncorhynchus mykiss [Olson 2008]
- heart; Oncorhynchus mykiss, Mus musculus [Olson 2008, Yang 2008]
- hepatic artery; Rattus norvegicus [Siebert 2008]
- hepatocyte; Mus musculus [Ishii 2004]
- HUVEC cell; Homo sapiens [Lee 2009b]
- ileum; Rattus norvegicus, Mus musculus [Chen 2007, Martin 2010]
- iris smooth muscle; Sus scrofa [Ohia 2010]
- jejunum; Mus musculus, Rattus norvegicus [Martin 2010]
- kidney; Rattus norvegicus, Mus musculus, Oncorhynchus mykiss [Stipanuk 1982, Ishii 2004, Akahoshi 2006, Perry 2009, Feng 2009, Tripatara 2008, Mancardi 2009, Tripatara 2009, Xia 2009, Taniguchi 2009]
- lateral nerve cord (in neurons and nerve fibers of the lateral nerve cords immediately behind the ventral ganglia); Cerebratulus marginatus [Chernyshev 2014]
- leaf; Cucumis sativus, Cucurbita pepo, Arabidopsis thaliana [Rennenberg 1983, Alvarez 2009]

References:
[Braunstein 1984] Braunstein, A.E.; Goryachenkova, E.V. The beta-replacement-specific pyridoxal-P-dependent lyases (1984), Adv. Enzymol. Relat. Areas Mol. Biol., 56, 1-89.
[Nagasawa 1987] Nagasawa, T.; Kanzaki, H.; Yamada, H. Cystathionine gamma-lyase from Streptomyces phaeochromogenes (1987), Methods Enzymol., 143, 486-492.
[Stipanuk 1982] Stipanuk, M.H.; Beck, P.W. Characterization of the enzymic capacity for cysteine desulphhydration in liver and kidney of the rat (1982), Biochem. J., 206, 267-277.
[Heinonen 1973] Heinonen, K. Studies on cystathionase activity in rat liver and brain during development. Effects of hormones and amino acids in vivo (1973), Biochem. J., 136, 1011-1015.
[Rennenberg 1983] Rennenberg, H. Cysteine desulfhydrase activity in cucurbit plants: stimulation by preincubation with L- or D-cysteine (1983), Phytochemistry, 22, 1557-1560.
[Bruinenberg 1997] Bruinenberg, P.G.; de Roo, G.; Limsowtin, G.K.Y. Purification and characterization of cystathionine gamma-lyase from Lactococcus lactis subsp. cremonis SK11: possible role in flavor compound formation during cheese maturation (1997), Appl. Environ. Microbiol., 63, 561-566.
[Nagasawa 1984] Nagasawa, T.; Kanzaki, H.; Yamada, H. Cystathionine gamma-lyase of Streptomyces phaeochromogenes. The occurrence of cystathionine gamma-lyase in filamentous bacteria and its purification and characterization (1984), J. Biol. Chem., 259, 10393-10403.
[Dobric 2000] Dobric, N.; Limsowtin, G.K.; Hillier, A.J.; Dudman, N.P.; Davidson, B.E. Identification and characterization of a cystathionine beta/gamma-lyase from Lactococcus lactis ssp. cremoris MG1363 (2000), FEMS Microbiol. Lett., 182, 249-254.
[Ishii 2004] Ishii, I.; Akahoshi, N.; Yu, X.N.; Kobayashi, Y.; Namekata, K.; Komaki, G.; Kimura, H. Murine cystathionine gamma-lyase: complete cDNA and genomic sequences, promoter activity, tissue distribution and developmental expression (2004), Biochem. J., 381, 113-123.
[Chen 2007] Chen, C.; Xin, H.; Zhu, Y. Hydrogen sulfide: third gaseous transmitter, but with great pharmacological potential (2007), Acta Pharmacol. Sin., 28, 1709-1716.
[Akahoshi 2006] Akahoshi, N.; Izumi, T.; Ishizaki, Y.; Ishii, I. Differential induction of cystathionine gamma-lyase in the livers and kidneys of mouse dams during gestation and lactation (2006), Biol. Pharm. Bull., 29, 1799-1802.
[Pong 2007] Pong, W.W.; Stouracova, R.; Frank, N.; Kraus, J.P.; Eldred, W.D. Comparative localization of cystathionine beta-synthase and cystathionine gamma-lyase in retina: differences between amphibians and mammals (2007), J. Comp. Neurol., 505, 158-165.
[Diwakar 2007] Diwakar, L.; Ravindranath, V. Inhibition of cystathionine-gamma-lyase leads to loss of glutathione and aggravation of mitochondrial dysfunction mediated by excitatory amino acid in the CNS (2007), Neurochem. Int., 50, 418-426.
[Siebert 2008] Siebert, N.; Cantre, D.; Eipel, C.; Vollmar, B. H2S contributes to the hepatic arterial buffer response and mediates vasorelaxation of the hepatic artery via activation of K(ATP) channels (2008), Am. J. Physiol. Gastrointest. Liver Physiol., 295, G1266-G1273.
[Olson 2008] Olson, K.R.; Healy, M.J.; Qin, Z.; Skovgaard, N.; Vulesevic, B.; Duff, D.W.; Whitfield, N.L.; Yang, G.; Wang, R.; Perry, S.F. Hydrogen sulfide as an oxygen sensor in trout gill chemoreceptors (2008), Am. J. Physiol. Regul. Integr. Comp. Physiol., 295, R669-R680.
[Perry 2009] Perry, S.F.; McNeill, B.; Elia, E.; Nagpal, A.; Vulesevic, B. Hydrogen sulfide stimulates catecholamine secretion in rainbow trout (Oncorhynchus mykiss) (2009), Am. J. Physiol. Regul. Integr. Comp. Physiol., 296, R133-R140.
[Feng 2009] Feng, X.; Chen, Y.; Zhao, J.; Tang, C.; Jiang, Z.; Geng, B. Hydrogen sulfide from adipose tissue is a novel insulin resistance regulator (2009), Biochem. Biophys. Res. Commun., 380, 153-159.
[Bai 2008a] Bai, H.J.; Zhang, Z.M.; Yang, G.E.; Li, B.Z. Bioremediation of cadmium by growing Rhodobacter sphaeroides: kinetic characteristic and mechanism studies (2008), Biores. Technol., 99, 7716-7722.
[Wang 2008] Wang, Y.F.; Mainali, P.; Tang, C.S.; Shi, L.; Zhang, C.Y.; Yan, H.; Liu, X.Q.; DU, J.B. Effects of nitric oxide and hydrogen sulfide on the relaxation of pulmonary arteries in rats (2008), Chin. Med. Sci., 121, 420-423.
[Bai 2008b] Bai, H.J.; Zhang, Z.M.; Guo, Y.; Yang, G.E. Biosynthesis of cadmium sulfide nanoparticles by photosynthetic bacteria Rhodopseudomonas palustris (2008), Colloids Surf. B Biointerfaces, 70, 142-146.
[Chen 2009] Chen, Y.H.; Wu, R.; Geng, B.; Qi, Y.F.; Wang, P.P.; Yao, W.Z.; Tang, C.S. Endogenous hydrogen sulfide reduces airway inflammation and remodeling in a rat model of asthma (2009), Cytokine, 45, 117-123.
[Bucci 2008] Bucci, M.; Mirone, V.; Di Lorenzo, A.; Vellecco, V.; Roviezzo, F.; Brancaleone, V.; Ciro, I.; Cirino, G. Hydrogen Sulphide Is Involved in Testosterone Vascular Effect (2008), Eur. Urol., 56, 378-383.
[Monjok 2008] Monjok, E.M.; Kulkarni, K.H.; Kouamou, G.; McKoy, M.; Opere, C.A.; Bongmba, O.N.; Njie, Y.F.; Ohia, S.E. Inhibitory action of hydrogen sulfide on muscarinic receptor-induced contraction of isolated porcine irides (2008), Exp. Eye Res., 87, 612-616.
[Kaneko 2009] Kaneko, Y.; Kimura, T.; Taniguchi, S.; Souma, M.; Kojima, Y.; Kimura, Y.; Kimura, H.; Niki, I. Glucose-induced production of hydrogen sulfide may protect the pancreatic beta-cells from apoptotic cell death by high glucose (2009), FEBS Lett., 583, 377-382.
[Linden 2008] Linden, D.R.; Sha, L.; Mazzone, A.; Stoltz, G.J.; Bernard, C.E.; Furne, J.K.; Levitt, M.D.; Farrugia, G.; Szurszewski, J.H. Production of the gaseous signal molecule hydrogen sulfide in mouse tissues (2008), J. Neurochem., 106, 1577-1585.
[Webb 2008] Webb, G.D.; Lim, L.H.; Oh, V.M.; Yeo, S.B.; Cheong, Y.P.; Ali, M.Y.; El Oakley, R.; Lee, C.N.; Wong, P.S.; Caleb, M.G.; Salto-Tellez, M.; Bhatia, M.; Chan, E.S.; Taylor, E.A.; Moore, P.K. Contractile and vasorelaxant effects of hydrogen sulfide and its biosynthesis in the human internal mammary artery (2008), J. Pharmacol. Exp. Ther., 324, 876-882.
[Tripatara 2008] Tripatara, P.; Patel, N.S.; Collino, M.; Gallicchio, M.; Kieswich, J.; Castiglia, S.; Benetti, E.; Stewart, K.N.; Brown, P.A.; Yaqoob, M.M.; Fantozzi, R.; Thiemermann, C. Generation of endogenous hydrogen sulfide by cystathionine gamma-lyase limits renal ischemia/reperfusion injury and dysfunction (2008), Lab. Invest., 88, 1038-1048.
[Wu 2009] Wu, L.; Yang, W.; Jia, X.; Yang, G.; Duridanova, D.; Cao, K.; Wang, R. Pancreatic islet overproduction of H2S and suppressed insulin release in Zucker diabetic rats (2009), Lab. Invest., 89, 59-67.
[Kulkarni 2009] Kulkarni, K.H.; Monjok, E.M.; Zeyssig, R.; Kouamou, G.; Bongmba, O.N.; Opere, C.A.; Njie, Y.F.; Ohia, S.E. Effect of hydrogen sulfide on sympathetic neurotransmission and catecholamine levels in isolated porcine iris-ciliary body (2009), Neurochem. Res., 34, 400-406.
[Patel 2009] Patel, P.; Vatish, M.; Heptinstall, J.; Wang, R.; Carson, R.J. The endogenous production of hydrogen sulphide in intrauterine tissues (2009), Reprod. Biol. Endocrinol., 7, 10.
[Yang 2008] Yang, G.; Wu, L.; Jiang, B.; Yang, W.; Qi, J.; Cao, K.; Meng, Q.; Mustafa, A.K.; Mu, W.; Zhang, S.; Snyder, S.H.; Wang, R. H2S as a physiologic vasorelaxant: hypertension in mice with deletion of cystathionine gamma-lyase (2008), Science, 322, 587-590.
[Cao 2010] Cao, Q.; Zhang, L.; Yang, G.; Xu, C.; Wang, R. Butyrate-stimulated H2S production in colon cancer cells (2010), Antioxid. Redox Signal., 12, 1101-1109.
[Chang 2010] Chang, T.; Untereiner, A.; Liu, J.; Wu L. Interaction of methylglyoxal and hydrogen sulfide in rat vascular smooth muscle cells (2010), Antioxid. Redox Signal., 12, 1093-1100.
[Li 2010] Li, Q.; Sun. B.; Wang, X.; Jin, Z.; Zhou, Y.; Dong, L.; Jiang, L.H.; Rong, W. A crucial role for hydrogen sulfide in oxygen sensing via modulating large conductance calcium-activated potassium channels (2010), Antioxid. Redox Signal., 12, 1179-1189.
[Mancardi 2009] Mancardi, D.; Penna, C.; Merlino, A.; Del Soldato, P.; Wink, D.A.; Pagliaro, P. Physiological and pharmacological features of the novel gasotransmitter: hydrogen sulfide (2009), Biochim. Biophys. Acta, 87, 864-872.
[Zhu 2010] Zhu, X.Y.; Liu, S.J.; Liu, Y.J.; Wang, S.; Ni, X. Glucocorticoids suppress cystathionine gamma-lyase expression and H2S production in lipopolysaccharide-treated macrophages (2010), Cell. Mol. Life Sci., 67, 1119-1132.
[Zhong 2009] Zhong, G.Z.; Yang, X.C.; Jia, L.P.; Chen, F.R.; Cui, M.. Inhibition of the cystathionine-gamma-lyase/hydrogen sulfide pathway in rat vascular smooth muscle cells by cobalt-60 gamma radiation (2009), Chin. Med. J., 122, 326-330.
[Ohia 2010] Ohia, S.E.; Opere, C.A.; Monjok, E.M.; Kouamou, G.; Leday, A.M.; Njie-Mbye, Y.F. Role of hydrogen sulfide production in inhibitory action of L-cysteine on isolated porcine irides (2010), Curr. Eye Res., 35, 402-407.
[Martin 2010] Martin, G.R.; McKnight, G.W.; Dicay, M.S.; Coffin, C.S.; Ferraz, J.G.; Wallace, J.L. Hydrogen sulphide synthesis in the rat and mouse gastrointestinal tract (2010), Dig. Liver Dis., 42, 103-109.
[Tripatara 2009] Tripatara, P.; Patel, N.S.; Brancaleone, V.; Renshaw, D.; Rocha, J.; Sepodes, B.; Mota-Filipe, H.; Perretti, M.; Thiemermann, C. Characterisation of cystathionine gamma-lyase/hydrogen sulphide pathway in ischaemia/reperfusion injury of the mouse kidney: an in vivo study (2009), Eur. J. Pharmacol., 606, 205-209.
[Li 2009] Li, X.; Jin, H.; Bin, G.; Wang, L.; Tang, C.; Du, J. Endogenous hydrogen sulfide regulates pulmonary artery collagen remodeling in rats with high pulmonary blood flow (2009), Exp. Biol. Med., 234, 504-512.
[Nishimura 2009] Nishimura, S.; Fukushima, O.; Ishikura, H.; Takahashi, T.; Matsunami, M.; Tsujiuchi, T.; Sekiguchi, F.; Naruse, M.; Kamanaka, Y.; Kawabata, A. Hydrogen sulfide as a novel mediator for pancreatic pain in rodents (2009), Gut, 58, 762-770.
[Wang 2009] Wang, Q., Liu, H.R., Mu, Q., Rose, P., Zhu, Y.Z. S-propargyl-cysteine protects both adult rat hearts and neonatal cardiomyocytes from ischemia/hypoxia injury: the contribution of the hydrogen sulfide-mediated pathway (2009), J. Cardiovasc. Pharmacol., 54, 139-146.
[Gadalla 2010] Gadalla, M.M.; Snyder, S.H. Hydrogen sulfide as a gasotransmitter (2010), J. Neurochem., 113, 14-26.
[Xia 2009] Xia, M.; Chen, L.; Muh, R.W.; Li, P.L.; Li, N. Production and actions of hydrogen sulfide, a novel gaseous bioactive substance, in the kidneys (2009), J. Pharmacol. Exp. Ther., 329, 1056-1062.
[Srilatha 2009] Srilatha, B.; Hu, L.; Adaikan, G.P.; Moore, P.K. Initial characterization of hydrogen sulfide effects in female sexual function (2009), J. Sex Med., 6, 1875-1884.
[Kang 2009] Kang, K.; Zhao, M.; Jiang, H.; Tan, G.; Pan, S.; Sun, X. Role of hydrogen sulfide in hepatic ischemia-reperfusion-induced injury in rats (2009), Liver Transpl., 15, 1306-1314.
[Kraus 2009] Kraus, J.P.; Hasek, J.; Kozich, V.; Collard, R.; Venezia, S.; Janosíková, B.; Wang, J.; Stabler, S.P.; Allen, R.; Jakobs, C.; Finn, C.T.; Chien, Y.H.; Hwu, W.L.; Hegele, R.A.; Mudd, S.H. Cystathionine gamma-lyase: Clinical, metabolic, genetic, and structural studies (2009), Mol. Genet. Metab., 97, 250-259.
[Perna 2009] Perna, A.F.; Luciano, M.G.; Ingrosso, D.; Pulzella, P.; Sepe, I.; Lanza, D.; Violetti, E.; Capasso, R.; Lombardi, C.; De Santo, N.G. Hydrogen sulphide-generating pathways in haemodialysis patients: a study on relevant metabolites and transcriptional regulation of genes encoding for key enzymes (2009), Nephrol. Dial. Transplant., 24, 3756-3763.
[Lee 2009b] Lee, M.; Schwab, C.; Yu, S.; McGeer, E.; McGeer, P.L. Astrocytes produce the antiinflammatory and neuroprotective agent hydrogen sulfide (2009), Neurobiol. Aging, 30, 1523-1534.
[Tyagi 2010] Tyagi, N.; Givvimani, S.; Qipshidze, N.; Kundu, S.; Kapoor, S.; Vacek, J.C.; Tyagi, S.C. Hydrogen sulfide mitigates matrix metalloproteinase-9 activity and neurovascular permeability in hyperhomocysteinemic mice (2010), Neurochem. Int., 56, 301-307.
[Kandil 2010] Kandil, S., Brennan, L., McBean, G.J. Glutathione depletion causes a JNK and p38MAPK-mediated increase in expression of cystathionine-gamma-lyase and upregulation of the transsulfuration pathway in C6 glioma cells (2010), Neurochem. Int., 56, 611-619.
[Fang 2009] Fang, L.P.; Lin, Q.; Tang, C.S.; Liu, X.M. Hydrogen sulfide attenuates epithelial-mesenchymal transition of human alveolar epithelial cells (2009), Pharmacol. Res., 61, 298-305.
[Alvarez 2009] Alvarez, C.; Calo, L.; Romero, L.C.; Garcํa, I.; Gotor, C. An O-acetylserine(thiol)lyase homolog with L-cysteine desulfhydrase activity regulates cysteine homeostasis in Arabidopsis (2009), Plant Physiol., 152, 656-669.
[d’Emmanuele di Villa Bianca 2009] d’Emmanuele di Villa Bianca, R.; Sorrentino, R.; Maffia, P.; Mirone, V.; Imbimbo, C.; Fusco, F.; De Palma, R.; Ignarro, L.J.; Cirino, G. Hydrogen sulfide as a mediator of human corpus cavernosum smooth-muscle relaxation (2009), Proc. Natl. Acad. Sci. USA, 106, 4513-4518.
[Taniguchi 2009] Taniguchi, E.; Matsunami, M.; Kimura, T.; Yonezawa, D.; Ishiki, T.; Sekiguchi, F.; Nishikawa, H.,; Maeda, Y.; Ishikura, H.; Kawabata, A. Rhodanese, but not cystathionine-gamma-lyase, is associated with dextran sulfate sodium-evoked colitis in mice: a sign of impaired colonic sulfide detoxification? (2009), Toxicology, 264, 96-103.
[Mani 2011] Mani, S.; Yang, G.; Wang, R. A critical life-supporting role for cystathionine ?-lyase in the absence of dietary cysteine supply (2011), Free Radic. Biol. Med., 50, 1280-1287.
[Yang 2011] Yang, G.; Pei, Y.; Teng, H.; Cao, Q.; Wang, R. Specificity protein-1 as a critical regulator of human cystathionine gamma-lyase in smooth muscle cells (2011), J. Biol. Chem., 286, 26450-26460.
[You 2011] You, X.J.; Xu, C.; Lu, J.Q.; Zhu, X.Y.; Gao, L.; Cui, X.R.; Li, Y.; Gu, H.; Ni, X. Expression of cystathionine beta-synthase and cystathionine gamma-lyase in human pregnant myometrium and their roles in the control of uterine contractility (2011), PLoS ONE, 6, e23788.
[Bridges 2012] Bridges, C.C.; Krasnikov, B.F.; Joshee, L.; Pinto, J.T.; Hallen, A.; Li, J.; Zalups, R.K.; Cooper, A.J. New insights into the metabolism of organomercury compounds: mercury-containing cysteine S-conjugates are substrates of human glutamine transaminase K and potent inactivators of cystathionine gamma-lyase (2012), Arch. Biochem. Biophys., 517, 20-29.
[Jin 2011] Jin, Z.; Shen, J.; Qiao, Z.; Yang, G.; Wang, R.; Pei, Y. Hydrogen sulfide improves drought resistance in Arabidopsis thaliana (2011), Biochem. Biophys. Res. Commun., 414, 481-486.
[Lee 2014] Lee, Z.W.; Low, Y.L.; Huang, S.; Wang, T.; Deng, L.W. The cystathionine beta-lyase/hydrogen sulfide system maintains cellular glutathione status (2014), Biochem. J., 460, 425-435.
[Hopwood 2014] Hopwood, E.M.; Ahmed, D.; Aitken, S.M. A role for glutamate-333 of Saccharomyces cerevisiae cystathionine gamma-lyase as a determinant of specificity (2014), Biochim. Biophys. Acta, 1844, 465-472.
[Reveal 2012] Reveal, B.S.; Paietta, J.V. Analysis of the sulfur-regulated control of the cystathionine gamma-lyase gene of Neurospora crassa (2012), BMC Res. Notes, 5, 339.
[Asimakopoulou 2013] Asimakopoulou, A.; Panopoulos, P.; Chasapis, C.T.; Coletta, C.; Zhou, Z.; Cirino, G.; Giannis, A.; Szabo, C.; Spyroulias, G.A.; Papapetropoulos, A. Selectivity of commonly used pharmacological inhibitors for cystathionine beta synthase (CBS) and cystathionine gamma lyase (CSE) (2013), Br. J. Pharmacol., 169, 922-932.
[Manna 2014] Manna, P.; Gungor, N.; McVie, R.; Jain, S.K. Decreased cystathionine-gamma-lyase (CSE) activity in livers of type 1 diabetic rats and peripheral blood mononuclear cells (PBMC) of type 1 diabetic patients (2014), J. Biol. Chem., 289, 11767-11778.
[Giordana 2014] Giordana, L.; Mantilla, B.S.; Santana, M.; Silber, A.M.; Nowicki, C. Cystathionine gamma-lyase, an enzyme related to the reverse transsulfuration pathway, is functional in Leishmania spp. (2014), J. Eukaryot. Microbiol., 61, 204-213.
[Chernyshev 2014] Chernyshev, A.; Kotsyuba, E. Cystathionine beta-synthase and cystathionine gamma-lyase in tissues of the nemertean Cerebratulus marginatus Renier, 1804 (nemertea) (2014), Russ. J. Mar. Biol., 40, 53-58.
[Leucker 2017] Leucker, T.M.; Nomura, Y.; Kim, J.H.; Bhatta, A.; Wang, V.; Wecker, A.; Jandu, S.; Santhanam, L.; Berkowitz, D.; Romer, L.; Pandey, D. Cystathionine gamma-lyase protects vascular endothelium a role for inhibition of histone deacetylase 6 (2017), Am. J. Physiol. Heart Circ. Physiol., 312, H711-H720 .
[El-Sayed 2015a] El-Sayed, A.S.; Abdel-Azeim, S.; Ibrahim, H.M.; Yassin, M.A.; Abdel-Ghany, S.E.; Esener, S.; Ali, G.S. Biochemical stability and molecular dynamic characterization of Aspergillus fumigatus cystathionine gamma-lyase in response to various reaction effectors (2015), Enzyme Microb. Technol., 81, 31-46 .
[El-Sayed 2015b] El-Sayed, A.S.; Yassin, M.A.; Khalaf, S.A.; El-Batrik, M.; Ali, G.S.; Esener, S. Biochemical and pharmacokinetic properties of PEGylated cystathionine gamma-lyase from Aspergillus carneus KF723837 (2015), J. Mol. Microbiol. Biotechnol., 25, 301-310 .
[Nandi 2017] Nandi, S.; Mishra, P. H2S and homocysteine control a novel feedback regulation of cystathionine beta synthase and cystathionine gamma lyase in cardiomyocytes (2017), Sci. Rep., 7, 3639 .
[Yao 2022] Yao, S.; Wei, C.; Lin, H.; Zhang, P.; Liu, Y.; Deng, Y.; Huang, Q.; Xie, B. Cystathionine gamma-lyase regulate psilocybin biosynthesis in Gymnopilus dilepis mushroom via amino acid metabolism pathways (2022), J. Fungi (Basel), 8, 870.